L13_leader regulon
Bacillus pumilus SAFR-032, RegPrecise 3

Biological process: Ribosome biogenesis
Regulator family: RF00555
Regulog: L13_leader - Bacillales
Regulator type: RNA regulatory element
Size: 2 genes in 1 operons
Method: comparative genomics reconstruction; positions are relative to the first gene's start codon

Regulated operons:
Operon rplM-rpsI
  Element: GTATGTATTTCAACC... at -111 (score 48.1)
  rplM (BPUM_0136): 50S ribosomal protein L13
  rpsI (BPUM_0137): SSU ribosomal protein S9p (S16e)
